Organism: Ruegeria pomeroyi (strain ATCC 700808 / DSM 15171 / DSS-3) (Silicibacter pomeroyi)

Member: Cobalamin biosynthesis protein CobD, gene cobD (SPO3225), UniProt Q5LNI0
  Location: Cell membrane; Multi-pass membrane protein
  Function: Converts cobyric acid to cobinamide by the addition of aminopropanol on the F carboxylic group.
  Evidence for the pathway: by sequence model

Pathway: adenosylcobalamin biosynthesis (cofactor biosynthesis) in Ruegeria pomeroyi (strain ATCC 700808 / DSM 15171 / DSS-3) (Silicibacter pomeroyi).
